Curated chemical-gene interactions, Comparative Toxicogenomics Database
Organism: Ovis aries

Interactions in context:
- [PTGS1 protein results in increased activity of and results in increased oxidation of the compound] which results in increased chemical synthesis of Reactive Oxygen Species (PMID 19374330)
- [[PTGS1 protein results in increased activity of and results in increased oxidation of the compound] which results in increased chemical synthesis of Reactive Oxygen Species] which results in increased abundance of 8-Hydroxy-2'-Deoxyguanosine (PMID 19374330)
- PTGS1 protein results in increased oxidation of and results in increased activity of the compound (PMID 19374330)

Compound: Levodopa (MeSH D007980)
